- Plasmodium berghei (strain Anka): ADSS (Q4YU52; by sequence model)
- Plasmodium chabaudi chabaudi: PC000072.01.0 (Q4X2S8; by sequence model)
- Plasmodium falciparum: Adss (Q9U8D3; by sequence model)
- Plasmodium falciparum (isolate 3D7): Adss (Q8IDF6; by sequence model)
- Plasmodium knowlesi (strain H): PKH_111670 (B3L781; by sequence model)
- Plasmodium vivax (strain Salvador I): PVX_114710 (A5K2F3; by sequence model)
- Plasmodium yoelii yoelii: PY03301 (Q7RJF9; by sequence model)
- Podospora anserina (strain S / ATCC MYA-4624 / DSM 980 / FGSC 10383) (Pleurage anserina): Pa_7_6930 (B2AWF0; by sequence model)
- Polaromonas naphthalenivorans (strain CJ2): purA (A1VNG5; by sequence model)
- Polaromonas sp. (strain JS666 / ATCC BAA-500): purA (Q12AC9; by sequence model)
- Polynucleobacter asymbioticus (strain DSM 18221 / CIP 109841 / QLW-P1DMWA-1) (Polynucleobacter necessarius subsp. asymbioticus): purA (A4SYD1; by sequence model)
- Polynucleobacter necessarius subsp. necessarius (strain STIR1): purA (B1XU85; by sequence model)
- Populus trichocarpa (Western balsam poplar) (Populus balsamifera subsp. trichocarpa): PURA (B9IJ21; by sequence model)
- Porphyromonas gingivalis (strain ATCC BAA-308 / W83): purA (Q7MWW8; by sequence model)
- Prochlorococcus marinus (strain AS9601): purA (A2BPY8; by sequence model)
- Prochlorococcus marinus (strain MIT 9211): purA (A9BEC8; by sequence model)
- Prochlorococcus marinus (strain MIT 9215): purA (A8G3M2; by sequence model)
- Prochlorococcus marinus (strain MIT 9301): purA (A3PBN1; by sequence model)
- Prochlorococcus marinus (strain MIT 9303): purA (A2C7N3; by sequence model)
- Prochlorococcus marinus (strain MIT 9312): purA (Q31C27; by sequence model)
- Prochlorococcus marinus (strain MIT 9313): purA (Q7V6A8; by sequence model)
- Prochlorococcus marinus (strain MIT 9515): purA (A2BVG8; by sequence model)
- Prochlorococcus marinus (strain NATL1A): purA (A2C0W6; by sequence model)
- Prochlorococcus marinus (strain NATL2A): purA (Q46GR9; by sequence model)
- Prochlorococcus marinus (strain SARG / CCMP1375 / SS120): purA (Q7VD77; by sequence model)
- Prochlorococcus marinus subsp. pastoris (strain CCMP1986 / NIES-2087 / MED4): purA (Q7V2H1; by sequence model)
- Proteus mirabilis (strain HI4320): purA (B4F271; by sequence model)
- Pseudarthrobacter chlorophenolicus (strain ATCC 700700 / DSM 12829 / CIP 107037 / JCM 12360 / KCTC 9906 / NCIMB 13794 / A6) (Arthrobacter chlorophenolicus): purA (B8HBV4; by sequence model)
- Pseudoalteromonas atlantica (strain T6c / ATCC BAA-1087): purA (Q15ZE1; by sequence model)
- Pseudoalteromonas translucida (strain TAC 125): purA1 (Q3IEZ3; by sequence model); purA2 (Q3IIQ6; by sequence model)
- Pseudomonas aeruginosa (strain ATCC 15692 / DSM 22644 / CIP 104116 / JCM 14847 / LMG 12228 / 1C / PRS 101 / PAO1): purA (Q9HUM6; by sequence model)
- Pseudomonas aeruginosa (strain LESB58): purA (B7V201; by sequence model)
- Pseudomonas aeruginosa (strain UCBPP-PA14): purA (Q02F80; by sequence model)
- Pseudomonas entomophila (strain DSM 28517 / CCUG 61470 / CECT 7985 / L48): purA (Q1I454; by sequence model)
- Pseudomonas fluorescens (strain ATCC BAA-477 / NRRL B-23932 / Pf-5): purA (Q4KJ68; by sequence model)
- Pseudomonas fluorescens (strain Pf0-1): purA (Q3KIY4; by sequence model)
- Pseudomonas fluorescens (strain SBW25): purA (C3KDW8; by sequence model)
- Pseudomonas paraeruginosa (strain DSM 24068 / PA7) (Pseudomonas aeruginosa (strain PA7)): purA (A6VD51; by sequence model)
- Pseudomonas putida (strain ATCC 47054 / DSM 6125 / CFBP 8728 / NCIMB 11950 / KT2440): purA (Q88DD8; by sequence model)
- Pseudomonas putida (strain ATCC 700007 / DSM 6899 / JCM 31910 / BCRC 17059 / LMG 24140 / F1): purA (A5W9S5; by sequence model)
- Pseudomonas putida (strain GB-1): purA (B0KKZ0; by sequence model)
- Pseudomonas putida (strain W619): purA (B1JAI0; by sequence model)
- Pseudomonas savastanoi pv. phaseolicola (strain 1448A / Race 6) (Pseudomonas syringae pv. phaseolicola (strain 1448A / Race 6)): purA (Q48NZ7; by sequence model)
- Pseudomonas syringae pv. syringae (strain B728a): purA (Q4ZYX5; by sequence model)
- Pseudomonas syringae pv. tomato (strain ATCC BAA-871 / DC3000): purA (Q87VJ9; by sequence model)
- Pseudothermotoga lettingae (strain ATCC BAA-301 / DSM 14385 / NBRC 107922 / TMO) (Thermotoga lettingae): purA (A8F801; by sequence model)
- Psychrobacter arcticus (strain DSM 17307 / VKM B-2377 / 273-4): purA (Q4FTX2; by sequence model)
- Psychrobacter cryohalolentis (strain ATCC BAA-1226 / DSM 17306 / VKM B-2378 / K5): purA (Q1QD25; by sequence model)
- Psychrobacter sp. (strain PRwf-1): purA (A5WGF9; by sequence model)
- Psychromonas ingrahamii (strain DSM 17664 / CCUG 51855 / 37): purA (A1SZK6; by sequence model)
- Pyrenophora tritici-repentis (strain Pt-1C-BFP) (Wheat tan spot fungus) (Drechslera tritici-repentis): PTRG_03373 (B2VXY5; by sequence model)
- Pyricularia oryzae (strain 70-15 / ATCC MYA-4617 / FGSC 8958) (Rice blast fungus) (Magnaporthe oryzae): MGG_17000 (A4QXV8; by sequence model)
- Pyrococcus abyssi (strain GE5 / Orsay): purA (Q9UYB3; by sequence model)
- Pyrococcus furiosus (strain ATCC 43587 / DSM 3638 / JCM 8422 / Vc1): purA (Q8U3Z2; by sequence model)
- Pyrococcus horikoshii (strain ATCC 700860 / DSM 12428 / JCM 9974 / NBRC 100139 / OT-3): purA (O58187; by sequence model)
- Pyrococcus sp. (strain ST700): purA (Q59726; by sequence model)
- Ralstonia nicotianae (strain ATCC BAA-1114 / GMI1000) (Ralstonia solanacearum): purA (Q8Y019; by sequence model)
- Ralstonia pickettii (strain 12J): purA (B2U9W0; by sequence model)
- Renibacterium salmoninarum (strain ATCC 33209 / DSM 20767 / JCM 11484 / NBRC 15589 / NCIMB 2235): purA (A9WV79; by sequence model)
- Rhizobium etli (strain ATCC 51251 / DSM 11541 / JCM 21823 / NBRC 15573 / CFN 42): purA (Q2K4X9; by sequence model)
- Rhizobium etli (strain CIAT 652): purA (B3PY13; by sequence model)
- Rhizobium johnstonii (strain DSM 114642 / LMG 32736 / 3841) (Rhizobium leguminosarum bv. viciae): purA (Q1MCS2; by sequence model)
- Rhizobium leguminosarum bv. trifolii (strain WSM2304): purA (B5ZMS8; by sequence model)
- Rhizobium meliloti (strain 1021) (Ensifer meliloti) (Sinorhizobium meliloti): purA (Q92MA5; by sequence model)
- Rhizobium rhizogenes (strain K84 / ATCC BAA-868) (Agrobacterium radiobacter): purA (B9J8Q9; by sequence model)
- Rhizorhabdus wittichii (strain DSM 6014 / CCUG 31198 / JCM 15750 / NBRC 105917 / EY 4224 / RW1) (Sphingomonas wittichii): purA (A5VFF3; by sequence model)
- Rhodococcus erythropolis (strain PR4 / NBRC 100887): purA (C0ZTG3; by sequence model)
- Rhodococcus jostii (strain RHA1): purA (Q0S555; by sequence model)
- Rhodococcus opacus (strain B4): purA (C1AWU5; by sequence model)
- Rhodopirellula baltica (strain DSM 10527 / NCIMB 13988 / SH1): purA (Q7UHW3; by sequence model)
- Rhodopseudomonas palustris (strain ATCC BAA-98 / CGA009): purA (Q6N1V9; by sequence model)
- Rhodopseudomonas palustris (strain BisA53): purA (Q07J18; by sequence model)
- Rhodopseudomonas palustris (strain BisB18): purA (Q20Z24; by sequence model)
- Rhodopseudomonas palustris (strain BisB5): purA (Q131X4; by sequence model)
- Rhodopseudomonas palustris (strain HaA2): purA (Q2J0H0; by sequence model)
- Rhodopseudomonas palustris (strain TIE-1): purA (B3Q6W6; by sequence model)
- Rhodospirillum centenum (strain ATCC 51521 / SW): purA (B6ITA0; by sequence model)
- Rhodospirillum rubrum (strain ATCC 11170 / ATH 1.1.1 / DSM 467 / LMG 4362 / NCIMB 8255 / S1): purA (Q2RVD8; by sequence model)
- Ricinus communis (Castor bean): PURA2 (B9SL58; by sequence model); PURA1 (B9TAD0; by sequence model)
- Rippkaea orientalis (strain PCC 8801 / RF-1) (Cyanothece sp. (strain PCC 8801)): purA (B7JXN4; by sequence model)
- Roseobacter denitrificans (strain ATCC 33942 / OCh 114) (Erythrobacter sp. (strain OCh 114)) (Roseobacter denitrificans): purA (Q168S1; by sequence model)
- Ruegeria pomeroyi (strain ATCC 700808 / DSM 15171 / DSS-3) (Silicibacter pomeroyi): purA (Q5LTU4; by sequence model)
- Ruegeria sp. (strain TM1040) (Silicibacter sp.): purA (Q1GF65; by sequence model)
- Ruminiclostridium cellulolyticum (strain ATCC 35319 / DSM 5812 / JCM 6584 / H10) (Clostridium cellulolyticum): purA (B8I5L3; by sequence model)
- Ruthia magnifica subsp. Calyptogena magnifica: purA (A1AWH8; by sequence model)
- Saccharomyces cerevisiae (strain ATCC 204508 / S288c) (Baker's yeast): ADE12 (P80210; by sequence model)
- Saccharomyces cerevisiae (strain AWRI1631) (Baker's yeast): ADE12 (B5VQJ1; by sequence model)
- Saccharomyces cerevisiae (strain JAY291) (Baker's yeast): ADE12 (C7GPD7; by sequence model)
- Saccharomyces cerevisiae (strain Lalvin EC1118 / Prise de mousse) (Baker's yeast): ADE12 (C8ZG13; by sequence model)
- Saccharomyces cerevisiae (strain RM11-1a) (Baker's yeast): ADE12 (B3LP64; by sequence model)
- Saccharomyces cerevisiae (strain YJM789) (Baker's yeast): ADE12 (A6ZRM0; by sequence model)
- Saccharophagus degradans (strain 2-40 / ATCC 43961 / DSM 17024): purA (Q21HA8; by sequence model)
- Saccharopolyspora erythraea (strain ATCC 11635 / DSM 40517 / JCM 4748 / NBRC 13426 / NCIMB 8594 / NRRL 2338): purA (A4FQK6; by sequence model)
- Salinibacter ruber (strain DSM 13855 / M31): purA (Q2S1J1; by sequence model)
- Salmo salar (Atlantic salmon): adss1b (B5DGM3; by sequence model); adss1c (B5DGM4; by sequence model); adss1a (B5X2Z0; by sequence model)
- Salmonella agona (strain SL483): purA (B5F392; by sequence model)
- Salmonella arizonae (strain ATCC BAA-731 / CDC346-86 / RSK2980): purA (A9MFN5; by sequence model)
- Salmonella choleraesuis (strain SC-B67): purA (Q57GL4; by sequence model)
- Salmonella dublin (strain CT_02021853): purA (B5FRN3; by sequence model)
- Salmonella enteritidis PT4 (strain P125109): purA (B5R0P3; by sequence model)
- Salmonella gallinarum (strain 287/91 / NCTC 13346): purA (B5R9C3; by sequence model)
- Salmonella heidelberg (strain SL476): purA (B4TFB1; by sequence model)
- Salmonella newport (strain SL254): purA (B4T2S2; by sequence model)
- Salmonella paratyphi A (strain AKU_12601): purA (B5BKI5; by sequence model)
- Salmonella paratyphi A (strain ATCC 9150 / SARB42): purA (Q5PL58; by sequence model)
- Salmonella paratyphi B (strain ATCC BAA-1250 / SPB7): purA (A9N4Z1; by sequence model)
- Salmonella paratyphi C (strain RKS4594): purA (C0Q6D4; by sequence model)
- Salmonella schwarzengrund (strain CVM19633): purA (B4TSF7; by sequence model)
- Salmonella typhi: purA (P65883; by sequence model)
- Salmonella typhimurium (strain LT2 / SGSC1412 / ATCC 700720): purA (P65882; by sequence model)
- Scheffersomyces stipitis (strain ATCC 58785 / CBS 6054 / NBRC 10063 / NRRL Y-11545) (Yeast) (Pichia stipitis): PICST_85387 (A3LYS9; by sequence model)
- Schistosoma japonicum (Blood fluke): (Q5D8V5; by sequence model)
- Schistosoma mansoni (Blood fluke): Smp_055990 (C4QCD2; by sequence model)
- Schizosaccharomyces japonicus (strain yFS275 / FY16936) (Fission yeast): SJAG_00044 (B6JUV1; by sequence model)
- Schizosaccharomyces pombe (strain 972 / ATCC 24843) (Fission yeast): ade2 (Q02787; by sequence model)
- Serratia proteamaculans (strain 568): purA (A8G8V4; by sequence model)
- Shewanella amazonensis (strain ATCC BAA-1098 / SB2B): purA (A1SA65; by sequence model)
- Shewanella denitrificans (strain OS217 / ATCC BAA-1090 / DSM 15013): purA (Q12RX5; by sequence model)
- Shewanella frigidimarina (strain NCIMB 400): purA (Q07XS1; by sequence model)
- Shewanella halifaxensis (strain HAW-EB4): purA (B0TUV4; by sequence model)
- Shewanella loihica (strain ATCC BAA-1088 / PV-4): purA (A3QI59; by sequence model)
- Shewanella oneidensis (strain ATCC 700550 / JCM 31522 / CIP 106686 / LMG 19005 / NCIMB 14063 / MR-1): purA (Q8EAG5; by sequence model)
- Shewanella pealeana (strain ATCC 700345 / ANG-SQ1): purA (A8H8L8; by sequence model)
- Shewanella piezotolerans (strain WP3 / JCM 13877): purA (B8CIP5; by sequence model)
- Shewanella woodyi (strain ATCC 51908 / MS32): purA (B1KIH9; by sequence model)
- Shigella boydii serotype 18 (strain CDC 3083-94 / BS512): purA (B2TY52; by sequence model)
- Shigella boydii serotype 4 (strain Sb227): purA (Q31TA7; by sequence model)
- Shigella dysenteriae serotype 1 (strain Sd197): purA (Q328F6; by sequence model)
- Shigella flexneri: purA (Q83P33; by sequence model)
- Shigella flexneri serotype 5b (strain 8401): purA (Q0SXA5; by sequence model)
- Shigella sonnei (strain Ss046): purA (Q3YUG6; by sequence model)
- Shouchella clausii (strain KSM-K16) (Alkalihalobacillus clausii): purA (Q5WAI0; by sequence model)
- Sinorhizobium fredii (strain NBRC 101917 / NGR234): purA (C3MI14; by sequence model)
- Sinorhizobium medicae (strain WSM419) (Ensifer medicae): purA (A6UCR6; by sequence model)
- Sodalis glossinidius (strain morsitans): purA (Q2NW58; by sequence model)
- Solanum bulbocastanum (Ornamental nightshade): PURA (A9XLG1; by sequence model)
- Solibacter usitatus (strain Ellin6076): purA (Q026Q7; by sequence model)
- Sorangium cellulosum (strain So ce56) (Polyangium cellulosum (strain So ce56)): purA (A9G5S0; by sequence model)
- Sordaria macrospora (strain ATCC MYA-333 / DSM 997 / K(L3346) / K-hell): SMAC_09309 (D1ZRH0; by sequence model)
- Sorghum bicolor (Sorghum) (Sorghum vulgare): PURA2 (C5WNV2; by sequence model); PURA1 (C5WVW2; by sequence model)
- Sphingopyxis alaskensis (strain DSM 13593 / LMG 18877 / RB2256) (Sphingomonas alaskensis): purA (Q1GVU1; by sequence model)
- Spiroplasma citri: purA (P52150; by sequence model)
- Staphylococcus aureus (strain COL): purA (Q5HJX8; by sequence model)
- Staphylococcus aureus (strain MRSA252): purA (Q6GKS8; by sequence model)
- Staphylococcus aureus (strain MSSA476): purA (Q6GD73; by sequence model)
- Staphylococcus aureus (strain MW2): purA (Q8NYX6; by sequence model)
- Staphylococcus aureus (strain Mu50 / ATCC 700699): purA (P65884; by sequence model)
- Staphylococcus aureus (strain N315): purA (P99099; by sequence model)
- Staphylococcus epidermidis (strain ATCC 12228 / FDA PCI 1200): purA (Q8CQK1; by sequence model)
- Staphylococcus epidermidis (strain ATCC 35984 / DSM 28319 / BCRC 17069 / CCUG 31568 / BM 3577 / RP62A): purA (Q5HK16; by sequence model)
- Staphylococcus haemolyticus (strain JCSC1435): purA (Q4LAK0; by sequence model)
- Staphylococcus saprophyticus subsp. saprophyticus (strain ATCC 15305 / DSM 20229 / NCIMB 8711 / NCTC 7292 / S-41): purA (Q4A164; by sequence model)
- Stenotrophomonas maltophilia (strain R551-3): purA (B4SS80; by sequence model)
- Streptococcus agalactiae serotype III (strain NEM316): purA (P65885; by sequence model)
- Streptococcus agalactiae serotype Ia (strain ATCC 27591 / A909 / CDC SS700): purA (Q3JZ68; by sequence model)
- Streptococcus agalactiae serotype V (strain ATCC BAA-611 / 2603 V/R): purA (P65886; by sequence model)
- Streptococcus equi subsp. equi (strain 4047): purA (C0MAE4; by sequence model)
- Streptococcus equi subsp. zooepidemicus (strain H70): purA (C0MFY0; by sequence model)
- Streptococcus gordonii (strain Challis / ATCC 35105 / BCRC 15272 / CH1 / DL1 / V288): purA (A8AZM9; by sequence model)
- Streptococcus mutans serotype c (strain ATCC 700610 / UA159): purA (Q8DW14; by sequence model)
- Streptococcus pneumoniae (strain ATCC 700669 / Spain 23F-1): purA (B8ZJJ5; by sequence model)
- Streptococcus pneumoniae (strain ATCC BAA-255 / R6): purA (P65888; by sequence model)
- Streptococcus pneumoniae serotype 2 (strain D39 / NCTC 7466): purA (Q04N48; by sequence model)
- Streptococcus pneumoniae serotype 4 (strain ATCC BAA-334 / TIGR4): purA (P65887; by sequence model)
- Streptococcus pyogenes serotype M1: purA (Q9A1P8; by sequence model)
- Streptococcus pyogenes serotype M12 (strain MGAS9429): purA (Q1JNS3; by sequence model)
- Streptococcus pyogenes serotype M18 (strain MGAS8232): purA (Q8P2U1; by sequence model)
- Streptococcus pyogenes serotype M2 (strain MGAS10270): purA (Q1JIX0; by sequence model)
- Streptococcus pyogenes serotype M28 (strain MGAS6180): purA (Q48VK8; by sequence model)
- Streptococcus pyogenes serotype M3 (strain ATCC BAA-595 / MGAS315): purA (P0DD54; by sequence model)
- Streptococcus pyogenes serotype M3 (strain SSI-1): purA (P0DD55; by sequence model)
- Streptococcus pyogenes serotype M4 (strain MGAS10750): purA (Q1J8S0; by sequence model)
- Streptococcus pyogenes serotype M49 (strain NZ131): purA (B5XJH8; by sequence model)
- Streptococcus pyogenes serotype M5 (strain Manfredo): purA (A2RCA2; by sequence model)
- Streptococcus pyogenes serotype M6 (strain ATCC BAA-946 / MGAS10394): purA (Q5XE45; by sequence model)
- Streptococcus sanguinis (strain SK36): purA (A3CQU5; by sequence model)
- Streptococcus suis (strain 98HAH33): purA (A4W440; by sequence model)
- Streptococcus thermophilus (strain ATCC BAA-250 / LMG 18311): purA (Q5M2A7; by sequence model)
- Streptococcus thermophilus (strain ATCC BAA-491 / LMD-9): purA (Q03IE5; by sequence model)
- Streptococcus thermophilus (strain CNRZ 1066): purA (Q5LXQ5; by sequence model)
- Streptococcus uberis (strain ATCC BAA-854 / 0140J): purA (B9DT31; by sequence model)
- Streptomyces avermitilis (strain ATCC 31267 / DSM 46492 / JCM 5070 / NBRC 14893 / NCIMB 12804 / NRRL 8165 / MA-4680): purA (Q82ER6; by sequence model)
- Streptomyces coelicolor (strain ATCC BAA-471 / A3(2) / M145): purA (Q9X8P6; by sequence model)
- Streptomyces griseus subsp. griseus (strain JCM 4626 / CBS 651.72 / NBRC 13350 / KCC S-0626 / ISP 5235): purA (B1VMC3; by sequence model)
- Stutzerimonas stutzeri (Pseudomonas stutzeri): purA (O30549; by sequence model)
- Sulfurimonas denitrificans (strain ATCC 33889 / DSM 1251) (Thiomicrospira denitrificans (strain ATCC 33889 / DSM 1251)): purA (Q30UH5; by sequence model)
- Sulfurovum sp. (strain NBC37-1): purA (A6Q6M5; by sequence model)
- Sus scrofa (Pig): ADSS1 (A4Z6H0; by sequence model); ADSS2 (A4Z6H1; by sequence model)
- Symbiobacterium thermophilum (strain DSM 24528 / JCM 14929 / IAM 14863 / T): purA (Q67J55; by sequence model)
- Synechococcus elongatus (strain ATCC 33912 / PCC 7942 / FACHB-805) (Anacystis nidulans R2): purA (Q31KI0; by sequence model)
- Synechococcus sp. (strain ATCC 27144 / PCC 6301 / SAUG 1402/1) (Anacystis nidulans): purA (Q5N1D4; by sequence model)
- Synechococcus sp. (strain CC9311): purA (Q0I8J6; by sequence model)
- Synechococcus sp. (strain CC9605): purA (Q3ALR7; by sequence model)
- Synechococcus sp. (strain CC9902): purA (Q3AWR7; by sequence model)
- Synechococcus sp. (strain JA-2-3B'a(2-13)) (Cyanobacteria bacterium Yellowstone B-Prime): purA (Q2JQ36; by sequence model)
- Synechococcus sp. (strain JA-3-3Ab) (Cyanobacteria bacterium Yellowstone A-Prime): purA (Q2JQX5; by sequence model)
- Synechococcus sp. (strain RCC307): purA (A5GSC3; by sequence model)
- Synechococcus sp. (strain WH7803): purA (A5GJD1; by sequence model)
- Synechocystis sp. (strain ATCC 27184 / PCC 6803 / Kazusa): purA (P73290; by sequence model)
- Syntrophobacter fumaroxidans (strain DSM 10017 / MPOB): purA (A0LHR1; by sequence model)
- Syntrophomonas wolfei subsp. wolfei (strain DSM 2245B / Goettingen): purA (Q0ATY3; by sequence model)
- Syntrophotalea carbinolica (strain DSM 2380 / NBRC 103641 / GraBd1) (Pelobacter carbinolicus): purA (Q3A828; by sequence model)
- Syntrophus aciditrophicus (strain SB): purA (Q2LSI8; by sequence model)
- Talaromyces marneffei (strain ATCC 18224 / CBS 334.59 / QM 7333) (Penicillium marneffei): PMAA_074670 (B6QB86; by sequence model)
- Talaromyces stipitatus (strain ATCC 10500 / CBS 375.48 / QM 6759 / NRRL 1006) (Penicillium stipitatum): TSTA_095260 (B8M3A8; by sequence model)
- Teredinibacter turnerae (strain ATCC 39867 / T7901): purA (C5BRH0; by sequence model)
- Theileria annulata: TA17235 (Q4UAQ0; by sequence model)
- Theileria parva (East coast fever infection agent): TP04_0033 (Q4N3F4; by sequence model)
- Thermoanaerobacter pseudethanolicus (strain ATCC 33223 / 39E) (Clostridium thermohydrosulfuricum): purA (B0K8D7; by sequence model)
- Thermoanaerobacter sp. (strain X514): purA (B0K5I0; by sequence model)
- Thermobifida fusca (strain YX): purA (Q47KH7; by sequence model)
- Thermococcus gammatolerans (strain DSM 15229 / JCM 11827 / EJ3): purA (C5A5E2; by sequence model)
- Thermococcus kodakarensis (strain ATCC BAA-918 / JCM 12380 / KOD1) (Pyrococcus kodakaraensis (strain KOD1)): purA (Q5JIE6; by sequence model)
- Thermococcus onnurineus (strain NA1): purA (B6YWD6; by sequence model)
- Thermococcus sibiricus (strain DSM 12597 / MM 739): purA (C6A270; by sequence model)
- Thermodesulfovibrio yellowstonii (strain ATCC 51303 / DSM 11347 / YP87): purA (B5YKK9; by sequence model)
- Thermomicrobium roseum (strain ATCC 27502 / DSM 5159 / P-2): purA (B9KYV8; by sequence model)
- Thermoplasma acidophilum (strain ATCC 25905 / DSM 1728 / JCM 9062 / NBRC 15155 / AMRC-C165): purA (Q9HIH2; by sequence model)
- Thermoplasma volcanium (strain ATCC 51530 / DSM 4299 / JCM 9571 / NBRC 15438 / GSS1): purA (Q97C15; by sequence model)
- Thermosipho africanus (strain TCF52B): purA (B7IG20; by sequence model)
- Thermosipho melanesiensis (strain DSM 12029 / CIP 104789 / BI429): purA (A6LJT4; by sequence model)
- Thermosynechococcus vestitus (strain NIES-2133 / IAM M-273 / BP-1): purA (Q8DLG2; by sequence model)
- Thermotoga maritima (strain ATCC 43589 / DSM 3109 / JCM 10099 / NBRC 100826 / MSB8): purA (Q9X0I1; by sequence model)
- Thermus thermophilus (strain ATCC 27634 / DSM 579 / HB8): purA (Q5SLS1; by sequence model)
- Thermus thermophilus (strain ATCC BAA-163 / DSM 7039 / HB27): purA (Q72GT4; by sequence model)
- Thioalkalivibrio sulfidiphilus (strain HL-EbGR7): purA (B8GND3; by sequence model)
- Thiobacillus denitrificans (strain ATCC 25259 / T1): purA (Q3SL57; by sequence model)
- Tolumonas auensis (strain DSM 9187 / NBRC 110442 / TA 4): purA (C4L9M5; by sequence model)
- Trichlorobacter lovleyi (strain ATCC BAA-1151 / DSM 17278 / SZ) (Geobacter lovleyi): purA (B3EAS4; by sequence model)
- Trichodesmium erythraeum (strain IMS101): purA (Q10ZD0; by sequence model)
- Trichoplax adhaerens (Trichoplax reptans): TRIADDRAFT_26635 (B3S0D3; by sequence model)
- Trichormus variabilis (strain ATCC 29413 / PCC 7937) (Anabaena variabilis): purA (Q3MBG1; by sequence model)
- Triticum aestivum (Wheat): (O24396; by sequence model)
- Tropheryma whipplei (strain TW08/27) (Whipple's bacillus): purA (Q83H67; by sequence model)
- Tropheryma whipplei (strain Twist) (Whipple's bacillus): purA (Q83FF0; by sequence model)
- Trypanosoma brucei brucei (strain 927/4 GUTat10.1): Tb11.02.1120 (Q386E7; by sequence model)
- Trypanosoma brucei gambiense (strain MHOM/CI/86/DAL972): TbgDal_XI4160 (D0A6J7; by sequence model)
- Trypanosoma cruzi (strain CL Brener): Tc00.1047053508731.60 (Q4CWX1; by sequence model); Tc00.1047053509683.80 (Q4DLT6; by sequence model)
- Uncinocarpus reesii (strain UAMH 1704) (Gymnoascus siglerae): UREG_07165 (C4JYB4; by sequence model)
- Vanderwaltozyma polyspora (strain ATCC 22028 / DSM 70294 / BCRC 21397 / CBS 2163 / NBRC 10782 / NRRL Y-8283 / UCD 57-17) (Kluyveromyces polysporus): Kpol_1054p43 (A7TID0; by sequence model)
- Variovorax paradoxus (strain S110): purA (C5CXH7; by sequence model)
- Verminephrobacter eiseniae (strain EF01-2): purA (A1WMN5; by sequence model)
- Vesicomyosocius okutanii subsp. Calyptogena okutanii (strain HA): purA (A5CWQ5; by sequence model)
- Vibrio cholerae serotype O1 (strain ATCC 39315 / El Tor Inaba N16961): purA (Q9KNX8; by sequence model)
- Vibrio cholerae serotype O1 (strain ATCC 39541 / Classical Ogawa 395 / O395): purA (A5F534; by sequence model)
- Vibrio cholerae serotype O1 (strain M66-2): purA (C3LRR4; by sequence model)
- Vibrio parahaemolyticus serotype O3:K6 (strain RIMD 2210633): purA (P40607; by sequence model)
- Vibrio vulnificus (strain CMCP6): purA (Q8DCU4; by sequence model)
- Vibrio vulnificus (strain YJ016): purA (Q7MH07; by sequence model)
- Wigglesworthia glossinidia brevipalpis: purA (Q8D322; by sequence model)
- Wolbachia pipientis subsp. Culex pipiens (strain wPip): purA (B3CL83; by sequence model)
- Wolbachia pipientis wMel: purA (Q73I44; by sequence model)
- Wolbachia sp. subsp. Brugia malayi (strain TRS): purA (Q5GT12; by sequence model)
- Wolbachia sp. subsp. Drosophila simulans (strain wRi): purA (C0R2U5; by sequence model)
- Wolinella succinogenes (strain ATCC 29543 / DSM 1740 / CCUG 13145 / JCM 31913 / LMG 7466 / NCTC 11488 / FDC 602W) (Vibrio succinogenes): purA (Q7M7V8; by sequence model)
- Xanthomonas campestris pv. campestris (strain 8004): purA (Q4URT6; by sequence model)
- Xanthomonas campestris pv. campestris (strain ATCC 33913 / DSM 3586 / NCPPB 528 / LMG 568 / P 25): purA (Q8PBR6; by sequence model)
- Xanthomonas campestris pv. campestris (strain B100): purA (B0RYD5; by sequence model)
- Xanthomonas citri pv. citri (strain 306): purA (Q8PNB5; by sequence model)
- Xanthomonas euvesicatoria pv. vesicatoria (strain 85-10) (Xanthomonas campestris pv. vesicatoria): purA (Q3BWF4; by sequence model)
- Xanthomonas oryzae pv. oryzae (strain KACC10331 / KXO85): purA (Q5H4F2; by sequence model)
- Xanthomonas oryzae pv. oryzae (strain MAFF 311018): purA (Q2P782; by sequence model)
- Xanthomonas oryzae pv. oryzae (strain PXO99A): purA (B2SNJ3; by sequence model)
- Xenopus laevis (African clawed frog): adss1-a (Q561L1; by sequence model); adss1-b (Q68F20; by sequence model); adss2 (Q7ZY87; by sequence model)
- Xenopus tropicalis (Western clawed frog) (Silurana tropicalis): adss2-b (Q28GB0; by sequence model); adss1 (Q6DIW6; by sequence model); adss2-a (Q6P875; by sequence model)
- Xylella fastidiosa (strain 9a5c): purA (Q9PG47; by sequence model)
- Xylella fastidiosa (strain M12): purA (B0U498; by sequence model)
- Xylella fastidiosa (strain M23): purA (B2I7V8; by sequence model)
- Xylella fastidiosa (strain Temecula1 / ATCC 700964): purA (Q87B33; by sequence model)
- Yarrowia lipolytica (strain CLIB 122 / E 150) (Yeast) (Candida lipolytica): YALI0E28963g (Q6C482; by sequence model)
- Yersinia enterocolitica serotype O:8 / biotype 1B (strain NCTC 13174 / 8081): purA (A1JIS0; by sequence model)
- Yersinia pestis: purA (Q8ZIV7; by sequence model)
- Yersinia pestis (strain Pestoides F): purA (A4TRN4; by sequence model)
- Yersinia pestis bv. Antiqua (strain Angola): purA (A9QYM6; by sequence model)
- Yersinia pestis bv. Antiqua (strain Antiqua): purA (Q1C105; by sequence model)
- Yersinia pestis bv. Antiqua (strain Nepal516): purA (Q1CEG0; by sequence model)
- Yersinia pseudotuberculosis serotype I (strain IP32953): purA (Q66FB0; by sequence model)
- Yersinia pseudotuberculosis serotype IB (strain PB1/+): purA (B2K2K4; by sequence model)
- Yersinia pseudotuberculosis serotype O:1b (strain IP 31758): purA (A7FMX4; by sequence model)
- Yersinia pseudotuberculosis serotype O:3 (strain YPIII): purA (B1JMN3; by sequence model)
- Zea mays (Maize): PURA (O24578; by sequence model)
- Zygosaccharomyces rouxii (Yeast) (Saccharomyces rouxii): ZYRO0F15202g (C5DYR7; by sequence model)
- Zymomonas mobilis subsp. mobilis (strain ATCC 31821 / ZM4 / CP4): purA (Q5NLU9; by sequence model)

Literature: PMID:9202000, PMID:9115248, PMID:1929424, PMID:10346917, PMID:9182542

Enzyme classification: EC 6.3.4.4, adenylosuccinate synthase
Gene Ontology function: GO:0004019 adenylosuccinate synthase activity
Cross-references: EcoCyc ADENYLOSUCCINATE-SYNTHASE-RXN; MetaCyc ADENYLOSUCCINATE-SYNTHASE-RXN; M-CSA M0065; Reactome R-HSA-111524.7; KEGG R01135
Rhea entry RHEA:15753. (part 3 of 3)
